Type: synthetic organic

Targets:
1. Excitatory amino acid transporter 1 [SLC1A3] (non-selective; human)
2. Excitatory amino acid transporter 2 [SLC1A2] (non-selective; human)
3. Excitatory amino acid transporter 3 [SLC1A1] (non-selective; human)
4. Excitatory amino acid transporter 4 [SLC1A6] (non-selective; human)
5. Excitatory amino acid transporter 5 [SLC1A7] (non-selective; human)

Ligand: [3H]D-aspartic acid